ORAI1 (ORAI calcium release-activated calcium modulator 1)
Signalling relations curated in SPIKE. Organism: Homo sapiens.

Interacts with: STIM1 (IP) [PMID 19249086]